Protein: EXOSC9 (exosome component 9)
Species: Homo sapiens
Database: PhosphoSitePlus regulatory sites
Protein type: EC 3.1.13.-; Nucleolus; RNA processing; Ribonuclease
UniProt: Q06265

Modified sites with a known effect (2):
- S392 phosphorylation: QDAPIILsDSEEEEM | function: molecular association, regulation | protein binding: SUMO2 (induced); SUMO1 (induced) | PMID 19217413
- S394 phosphorylation: APIILSDsEEEEMII | function: molecular association, regulation | protein binding: SUMO2 (induced); SUMO1 (induced) | PMID 19217413
